Organism: Arabidopsis thaliana
Source: PlantGSEA

Genes (137):
- ADF9 (actin depolymerizing factor 9)
- AFO (Plant-specific transcription factor YABBY family protein)
- AGL38 (AGAMOUS-like 38)
- AGT3 (alanine:glyoxylate aminotransferase 3)
- ARA12 (Subtilase family protein)
- ASL1 (ASYMMETRIC LEAVES 2-like 1)
- AT1G02810 (Plant invertase/pectin methylesterase inhibitor superfamily)
- AT1G03230 (Eukaryotic aspartyl protease family protein)
- AT1G04380 (2-oxoglutarate (2OG) and Fe(II)-dependent oxygenase superfamily protein)
- AT1G21920 (Histone H3 K4-specific methyltransferase SET7/9 family protein)
- AT1G55360 (tRNA-splicing ligase (DUF239))
- AT1G61610 (S-locus lectin protein kinase family protein)
- AT1G64590 (NAD(P)-binding Rossmann-fold superfamily protein)
- AT1G67910 (uncharacterized protein)
- AT1G69610 (zinc finger FYVE domain protein, putative (DUF1666))
- AT1G77830 (RING/U-box superfamily protein)
- AT1G77840 (Translation initiation factor IF2/IF5)
- AT2G03240 (EXS (ERD1/XPR1/SYG1) family protein)
- AT2G25220 (Protein kinase superfamily protein)
- AT2G25520 (Drug/metabolite transporter superfamily protein)
- AT2G27360 (GDSL-like Lipase/Acylhydrolase superfamily protein)
- AT2G31390 (pfkB-like carbohydrate kinase family protein)
- AT2G34020 (Calcium-binding EF-hand family protein)
- AT2G41780 (uncharacterized protein)
- AT2G41800 (imidazolonepropionase (Protein of unknown function, DUF642))
- AT2G42460 (MATH domain/coiled-coil protein)
- AT2G43530 (scorpion toxin-like knottin superfamily protein)
- AT2G44770 (ELMO/CED-12 family protein)
- AT3G02960 (Heavy metal transport/detoxification superfamily protein)
- AT3G05260 (NAD(P)-binding Rossmann-fold superfamily protein)
- AT3G09280 (uncharacterized protein)
- AT3G11720 (Polyketide cyclase/dehydrase and lipid transport superfamily protein)
- AT3G14220 (GDSL-like Lipase/Acylhydrolase superfamily protein)
- AT3G15680 (Ran BP2/NZF zinc finger-like superfamily protein)
- AT3G18800 (uncharacterized protein)
- AT3G20370 (TRAF-like family protein)
- AT3G32047 (Cytochrome P450 superfamily protein)
- AT3G45690 (Major facilitator superfamily protein)
- AT3G45710 (Major facilitator superfamily protein)
- AT3G47800 (Galactose mutarotase-like superfamily protein)
- AT3G54400 (Eukaryotic aspartyl protease family protein)
- AT3G54780 (Zinc finger (C3HC4-type RING finger) family protein)
- AT3G60150 (NADH dehydrogenase ubiquinone 1 alpha subcomplex assembly factor-like protein (DUF498/DUF598))
- AT3G60580 (C2H2-like zinc finger protein)
- AT4G02360 (transmembrane protein, putative (Protein of unknown function, DUF538))
- AT4G10270 (Wound-responsive family protein)
- AT4G11320 (Papain family cysteine protease)
- AT4G33810 (Glycosyl hydrolase superfamily protein)
- AT4G35070 (SBP (S-ribonuclease binding protein) family protein)
- AT4G38140 (RING/U-box superfamily protein)
- AT5G01670 (NAD(P)-linked oxidoreductase superfamily protein)
- AT5G01870 (Bifunctional inhibitor/lipid-transfer protein/seed storage 2S albumin superfamily protein)
- AT5G02550 (uncharacterized protein)
- AT5G07610 (F-box family protein)
- AT5G10960 (Polynucleotidyl transferase, ribonuclease H-like superfamily protein)
- AT5G14230 (ankyrin)
- AT5G14450 (GDSL-like Lipase/Acylhydrolase superfamily protein)
- AT5G17630 (Nucleotide/sugar transporter family protein)
- AT5G18220 (O-Glycosyl hydrolases family 17 protein)
- AT5G22310 (trichohyalin-like protein)
- AT5G23820 (MD-2-related lipid recognition domain-containing protein)
- AT5G44440 (FAD-binding Berberine family protein)
- AT5G45780 (Leucine-rich repeat protein kinase family protein)
- AT5G46640 (AT hook motif DNA-binding family protein)
- AT5G47050 (SBP (S-ribonuclease binding protein) family protein)
- AT5G47440 (auxin canalization protein (DUF828))
- AT5G47550 (Cystatin/monellin superfamily protein)
- AT5G48130 (Phototropic-responsive NPH3 family protein)
- AT5G48140 (Pectin lyase-like superfamily protein)
- AT5G48510 (BTB/POZ domain-containing protein)
- AT5G48900 (Pectin lyase-like superfamily protein)
- AT5G58750 (NAD(P)-binding Rossmann-fold superfamily protein)
- AT5G59100 (Subtilisin-like serine endopeptidase family protein)
- AT5G60470 (C2H2 and C2HC zinc fingers superfamily protein)
- AT5G67090 (Subtilisin-like serine endopeptidase family protein)
- ATERDJ2A (DnaJ / Sec63 Brl domains-containing protein)
- BBM (Integrase-type DNA-binding superfamily protein)
- CAT3 (catalase 3)
- CHX16 (cation/H+ exchanger 16)
- CRF3 (cytokinin response factor 3)
- CRF4 (cytokinin response factor 4)
- CWLP (cell wall-plasma membrane linker protein)
- CYP71B22 (cytochrome P450, family 71, subfamily B, polypeptide 22)
- DIN2 (Glycosyl hydrolase superfamily protein)
- DWF1 (cell elongation protein / DWARF1 / DIMINUTO (DIM))
- DYL1 (dormancy-associated protein-like 1)
- ELIP2 (Chlorophyll A-B binding family protein)
- ELP (extensin-like protein)
- EMB3135 (harpin-induced protein)
- ENODL2 (early nodulin-like protein 2)
- EXL2 (EXORDIUM like 2)
- EXPA9 (expansin A9)
- FAH1
- FAO3 (fatty alcohol oxidase 3)
- FBH3 (basic helix-loop-helix (bHLH) DNA-binding superfamily protein)
- FLA8 (FASCICLIN-like arabinogalactan protein 8)
- FLR1 (Leucine-rich repeat (LRR) family protein)
- GAE3 (UDP-D-glucuronate 4-epimerase 3)
- GATA19 (GATA transcription factor 19)
- GEA6 (Stress induced protein)
- GER3 (germin 3)
- GH9B13 (glycosyl hydrolase 9B13)
- GRP-3 (glycine-rich protein 3)
- GSO1 (Leucine-rich repeat transmembrane protein kinase)
- GSTU26 (glutathione S-transferase tau 26)
- HVA22B (HVA22 homologue B)
- IGMT5 (O-methyltransferase family protein)
- IRX12 (Laccase/Diphenol oxidase family protein)
- JAL22 (jacalin-related lectin 22)
- JAL31 (jacalin-related lectin 31)
- LAC11 (laccase 11)
- LCR69 (low-molecular-weight cysteine-rich 69)
- LTL1 (Li-tolerant lipase 1)
- NAC094 (NAC domain containing protein 94)
- NAS2 (nicotianamine synthase 2)
- OBP1 (OBF binding protein 1)
- OEP16-1 (outer plastid envelope protein 16-1)
- PAP15 (purple acid phosphatase 15)
- PBP1 (pinoid-binding protein 1)
- PDF1 (protodermal factor 1)
- PDF2 (protodermal factor 2)
- PHYA (phytochrome A)
- PIN4 (Auxin efflux carrier family protein)
- PPDK (pyruvate orthophosphate dikinase)
- PUB25 (plant U-box 25)
- PUM18 (pumilio 18)
- RABA4D (RAB GTPase homolog A4D)
- RGF8 (root meristem growth factor)
- SBT1.3 (subtilase 1.3)
- scpl30 (serine carboxypeptidase-like 30)
- scpl35 (serine carboxypeptidase-like 35)
- SCRM2 (basic helix-loop-helix (bHLH) DNA-binding superfamily protein)
- TLP8 (tubby like protein 8)
- VPS2.2 (SNF7 family protein)
- XTH28 (xyloglucan endotransglucosylase/hydrolase 28)
- XTH9 (xyloglucan endotransglucosylase/hydrolase 9)
- XYL1 (alpha-xylosidase 1)

Upregulated BBM target genes identified as significantly in all three statistical analyses (ANOVA, SAM, t-test) (TableS2 PubmedID:18663586)

Gene list: PASSARINHO_BBM_UP
Ectopic expression of the Brassica napus BABY BOOM (BBM) AP2/ERF transcription factor is sufficient to induce spontaneous cell proliferation leading primarily to somatic embryogenesis, but also to organogenesis and callus formation. We used DNA microarray analysis in combination with a post-translationally regulated BBM:GR protein and cycloheximide to identify target genes that are directly activated by BBM expression in Arabidopsis seedlings. We show that BBM activated the expression of a largely uncharacterized set of genes encoding proteins with potential roles in transcription, cellular signaling, cell wall biosynthesis and targeted protein turnover. A number of the target genes have been shown to be expressed in meristems or to be involved in cell wall modifications associated with dividing/growing cells. One of the BBM target genes encodes an ADF/cofilin protein, ACTIN DEPOLYMERIZING FACTOR9 (ADF9). The consequences of BBM:GR activation on the actin cytoskeleton were followed using the GFP:FIMBRIN ACTIN BINDING DOMAIN2 (GFP:FABD) actin marker. Dexamethasone-mediated BBM:GR activation induced dramatic changes in actin organization resulting in the formation of dense actin networks with high turnover rates, a phenotype that is consistent with cells that are rapidly undergoing cytoplasmic reorganization. Together the Data suggest that the BBM transcription factor activates a complex network of developmental pathways associated with cell proliferation and growth
Authors: Liming Lai and Xijin Ge
Collection: Literature
